SynGO synapse annotation of Tufm
Organism: Rattus norvegicus
Type: Gene Ontology causal activity model
Rationale: EF1A1_RAT was found in table 1. For proteins coming from datasets derived from PSD (detergent-resistant synaptic junctions) preparations without defined selection / enrichment of the pre- or postsynaptic compartment we cannot assign these proteins to excitatory and/or inhibitory nor to the presynapse or / and postsynapse without further information. 12/6/2017 Pim - The NCBInr protein sequence with id 20864488 was traced back to current rat Uniprot protein sequence wiith accession 'P85834'. A single significant rat hit was returned with score: E-value: 0.0 Score: 2292 Ident.: 98.7% Positives : 98.9% Query Length: 451 Match Length: 452. Experimental description: "In brief, in the original method, forebrains of 30 days old untreated rats were homogenized in homogenization buffer ..". P. 988

Annotated activities:
1. activity of Tufm [PMID 14532281]
   occurs in: synapse (part of forebrain) [PMID 14532281]

Gene products: Tufm